Organism: Alteromonadales
Source: RegPrecise 3
Regulator type: Transcription factor
Regulation mode: activator (repressor)
Genomes: Pseudoalteromonas tunicata D2 (1 genes); Alteromonadales bacterium TW-7 (1 genes); Pseudoalteromonas atlantica T6c (1 genes)
Most common sites: ACCTCAAGTTATCTTGAGGT, ACCTCAATATAACTTGAGGT, ATCTAAAGTTAGCTTTAGAT

Regulated gene orthologs, most conserved first:
- nhoA (N-hydroxyarylamine O-acetyltransferase (EC 2.3.1.118)): 1 of 3 genomes (PTD2_05755)
- PF03358 (NADPH-dependent FMN reductase): 1 of 3 genomes (ATW7_01927)
- PF00903 (Glyoxalase/bleomycin resistance protein/dioxygenase): 1 of 3 genomes (Patl_1581)

Regulog: SoxR - Alteromonadales
Biological process: Superoxide stress response
Effector: Paraquat
Regulator family: MerR
